# 5-amino-1-(5-phosphonato-beta-D-ribosyl)imidazol-3-ium
Type: small molecule
Organism: Homo sapiens
Identifier: CHEBI:137981

Curated causal relations that act on it:
GART (Trifunctional purine biosynthetic protein adenosine-3) up-regulates the quantity of 5-amino-1-(5-phosphonato-beta-D-ribosyl)imidazol-3-ium (small molecule) by chemical modification.
  Evidence (PMID 33179964; Homo sapiens): The second enzyme in the DNPB pathway is trifunc tional GART (TGART), whose domains and activities include: glycinamide ribonucleotide synthase (GARS) that catalyzes the ATP-dependent process that uses 5- PRA and Gly to make glycinamide ribonucleotide (GAR); glycinamide ribonucleotide transformylase (GART) that transfers the formyl group of N10-formyltetrahydrofolate to GAR, generating formylglycinamide ribonucleotide (FGAR); and aminoimidazole ribonucleotide synthase (AIRS) that converts formylglycinamidine ribonucleotide (FGAM) to aminoimidazole ribonucleotide (AIR) in an ATP-dependent manner.

2-formamido-N(1)-(5-O-phosphonato-beta-D-ribosyl)acetamidine (small molecule) up-regulates the quantity of 5-amino-1-(5-phosphonato-beta-D-ribosyl)imidazol-3-ium (small molecule) as its precursor.
  Evidence (PMID 33179964; Homo sapiens): The second enzyme in the DNPB pathway is trifunc tional GART (TGART), whose domains and activities include: glycinamide ribonucleotide synthase (GARS) that catalyzes the ATP-dependent process that uses 5- PRA and Gly to make glycinamide ribonucleotide (GAR); glycinamide ribonucleotide transformylase (GART) that transfers the formyl group of N10-formyltetrahydrofolate to GAR, generating formylglycinamide ribonucleotide (FGAR); and aminoimidazole ribonucleotide synthase (AIRS) that converts formylglycinamidine ribonucleotide (FGAM) to aminoimidazole ribonucleotide (AIR) in an ATP-dependent manner.

PAICS (Bifunctional phosphoribosylaminoimidazole carboxylase/phosphoribosylaminoimidazole succinocarboxamide synthetase) down-regulates the quantity of 5-amino-1-(5-phosphonato-beta-D-ribosyl)imidazol-3-ium (small molecule) by chemical modification.
  Evidence (PMID 33179964; Homo sapiens): The next two reactions (steps 6 and 7) involve carb oxylation of AIR to 4-carboxy-5-aminoimidazole ribonu cleotide (CAIR) and ligation of the carboxy group of CAIR with an amide group derived from Asp in an ATP dependent reaction forming 4-(N-succinylcarboxamide)- 5-aminoimidazole ribonucleotide (SAICAR). These reac tions are catalyzed by the bifunctional enzyme phosphoribosylaminoimidazole carboxylase/phosphori bosylaminoimidazole succinocarboxamide synthetase (PAICS).